Pathway figure: Biotransformation of the diarylpentanoid-precursor to structurally varied PECs
Paper: Identification of a diarylpentanoid-producing polyketide synthase revealing an unusual biosynthetic pathway of 2-(2-phenylethyl)chromones in agarwood. Xiao-Hui Wang, et al. Nat Commun. 2022;13:348. PMC8764113, F2

Caption: a HPLC chromatogram of PECs produced by suspension cells fed with 5-(4-hydroxyphenyl)-1-phenylpentane-1,3-dione (2). b Conversion of fluorine-labeled substrate (F-2) to structurally varied fluorinated PECs by suspension cells. c Proposed biosynthetic pathway of the three types of PEC skeletons.
